MNXR147494: Phosphatidylglycerophosphate phosphohydrolase

Reaction: Phosphatidylglycerol + phosphate = Phosphatidylglycerophosphate + H2O
Mass and charge balanced.
Compounds:
- Phosphatidylglycerol (MNXM725992; seedM:cpd11652), C8H12O10P*2, charge -1, SMILES [*]C(=O)OC[C@H](COP(=O)([O-])OC[C@@H](O)CO)OC([*])=O
- phosphate (MNXM9; chebi:43474), HO4P, charge -2, SMILES [H]OP(=O)([O-])[O-]
- Phosphatidylglycerophosphate (MNXM740943; seedM:cpd11454), C8H11O13P2*2, charge -3, SMILES [*]C(=O)OC[C@H](COP(=O)([O-])OC[C@@H](O)COP(=O)([O-])[O-])OC([*])=O
- H2O (WATER; mnx:WATER), H2O, charge 0, SMILES [H]O[H]
EC numbers: 3.1.3.27 (phosphatidylglycerophosphatase)

The same reaction in each source database:
- ModelSEED rxn06080 (Phosphatidylglycerophosphate phosphohydrolase; R02029): H2O + Phosphatidylglycerophosphate = Phosphate + Phosphatidylglycerol
